RB1(hypophosphorylated)-E2F4 complex

Organism: Homo sapiens

Subunits:
Transcription factor E2F4 (E2F4, UniProt Q16254). Transcription activator that binds DNA cooperatively with DP proteins through the E2 recognition site, 5'-TTTC[CG]CGC-3' found in the promoter region of a number of genes whose products are involved in cell cycle regulation or in DNA replication. The DRTF1/E2F complex functions in the control of cell-cycle progression from G1 to S phase. E2F4 binds with high affinity to RBL1 and RBL2. In some instances can also bind RB1. Specifically required for multiciliate cell differentiation: together with MCIDAS and E2F5, binds and activate genes required for centriole biogenesis.
Retinoblastoma-associated protein (RB1, UniProt P06400). Key regulator of entry into cell division that acts as a tumor suppressor. Promotes G0-G1 transition when phosphorylated by CDK3/cyclin-C. Acts as a transcription repressor of E2F1 target genes. The underphosphorylated, active form of RB1 interacts with E2F1 and represses its transcription activity, leading to cell cycle arrest. Directly involved in heterochromatin formation by maintaining overall chromatin structure and, in particular, that of constitutive heterochromatin by stabilizing histone methylation. Recruits and targets histone methyltransferases SUV39H1, KMT5B and KMT5C, leading to epigenetic transcriptional repression. Controls histone H4 'Lys-20' trimethylation. Inhibits the intrinsic kinase activity of TAF1. Mediates transcriptional repression by SMARCA4/BRG1 by recruiting a histone deacetylase (HDAC) complex to the c-FOS promoter. In resting neurons, transcription of the c-FOS promoter is inhibited by BRG1-dependent recruitment of a phospho-RB1-HDAC1 repressor complex. Upon calcium influx, RB1 is dephosphorylated by calcineurin, which leads to release of the repressor complex (By similarity). In case of viral infections, interactions with SV40 large T antigen, HPV E7 protein or adenovirus E1A protein induce the disassembly of RB1-E2F1 complex thereby disrupting RB1's activity.